DNA repair map: TLS
Atlas of Cancer Signalling Network. Organism: Homo sapiens.

Trans-lesion bypass is a bypass of DNA damage during DNA replication by low fidelity polymerases. Advancing of the replication folk despite the un-repaired sequence will avoid long-term block of the replication that can result in the cell death. DNA damage can be corrected after the replication by the DNA repair machinery. PMID:22258607 PMID:22918414 PMID:21701511 ======== References ========

Steps:
1. TLS_DNA_st1 gene [Nucleus] => TLS_DNA_st2 gene [Nucleus] (modulated by REV1 {phosphorylated} [Nucleus], POLZ [Nucleus]; catalysed by POLH:REV1:RAD6:RAD18 [Nucleus], POLH:PCNA {ubiquitinated at K164}:REV1 [Nucleus], PCNA {ubiquitinated at K164}:POLK:REV1 [Nucleus], PCNA/POLZ (POLZ:PCNA {ubiquitinated at K164}) [Nucleus], PCNA {ubiquitinated at K164}:REV1 [Nucleus], BLM {active}:HES1:FANCL {active}:FAAP100:FANCB:FANCE {phosphorylated at S376, phosphorylated at T346}:FANCF:FANCC:FANCA {phosphorylated}:FANCM {active}:FAAP24:FAAP20:FANCG {phosphorylated at S7} [Nucleus], S phase [Nucleus]; Reaction (id=re180, name=; CellCycle_DNArepair_18_12_2010_Version3.xml) Phosphorilated Rev1 is the activator and the modulator of the TLC pathway in response to DNA damage and by cell cycle regulation Several TLS polymerases participate in Fanconi in combination with HR and NER PoL iota bypasses T-T adducts and dA-N6_BPDE, but only with assistance of Polkappa or Pol zeta: (major) Depending on the DNA damage, different TLS polymerases will be activated: REV1 interacts with many TLS polymerases: Polyubiquitination of PCNA activates prone-free mechanisms of lesions by-pass For TLS FA core complex regulates REV1 and activated TLS; PMID 17035102, 15189446, 12466554, 19225445, 14657033, 19217833, 18157158, 19258535, 22266823)
2. TLS_DNA_st2 gene [Nucleus] => Repaired_DNA gene [Nucleus] (several steps; reactionType:is.a)
3. Intact_DNA gene [Nucleus] => TLS_DNA_st1 gene [Nucleus] (catalysed by IR [Nucleus], UV [Nucleus], Replication error [Nucleus], Interstrand crosslinking agents [Nucleus], Alkylating agents [Nucleus]; http://dnatraffic.ibb.waw.pl/classification/dna_damages For actovation of TLS by UV For actIvation of TLS by interstrand crosslinking agents For activation by Dbait; PMID 22258607, 19267553, 18256616, 22521143, 20015866, 15155842, 22122464, 23106263, 21666254, 20658647, 22068457, 22815765, 22042585, 19621083)
4. Replication error [Nucleus] => TLS_DNA_st1 gene [Nucleus]
5. REV1 {phosphorylated} [Nucleus] => REV1 {phosphorylated} [Nucleus] (modulated by G2 phase [Nucleus]; requires Fanconi_DNA_st1 gene [Nucleus]; For hyper-phosphotyration of REV1 in cell cycle and DNA damage-dependent manner. Hyper-phosphorylation makes REV1 regulatory molecule for activating TLS pathway; PMID 17035102, 19258535)
6. Bbulky_adducts gene [Nucleus] => TLS_DNA_st1 gene [Nucleus] (several steps)
7. REV1 [Nucleus] => REV1 {phosphorylated} [Nucleus] (modulated by G1 phase [Nucleus])
8. Interstrand_crosslinks_ICL gene [Nucleus] => TLS_DNA_st1 gene [Nucleus] (several steps; reactionType:is.a)
9. Intrastrand_crosslinks gene [Nucleus] => TLS_DNA_st1 gene [Nucleus] (several steps; reactionType:is.a)
10. PCNA {ubiquitinated at K164} [Nucleus] + POLK [Nucleus] + REV1 [Nucleus] => PCNA {ubiquitinated at K164}:POLK:REV1 [Nucleus] (association)
11. PCNA {ubiquitinated at K164} [Nucleus] + POLI [Nucleus] + REV1 [Nucleus] => POLI:PCNA {ubiquitinated at K164}:REV1 [Nucleus] (association)
12. PCNA {ubiquitinated at K164} [Nucleus] + REV1 [Nucleus] => PCNA {ubiquitinated at K164}:REV1 [Nucleus] (association; REV1 interacts with ubiquitinated PCNA, this activates TLS:; PMID 17517887)
13. RAD18:RAD6 [Nucleus] + POLH [Nucleus] + REV1 [Nucleus] => POLH:REV1:RAD6:RAD18 [Nucleus] (association; modulated by S phase [Nucleus]; Recruitment of all components as POLH and RAD6/RAD18 that ubiguitinate PCNA all together activate TLS:; PMID 16824193)
14. REV1 [Nucleus] + PCNA {ubiquitinated at K164} [Nucleus] + POLH [Nucleus] => POLH:PCNA {ubiquitinated at K164}:REV1 [Nucleus] (association)
15. BER_M-glyc_DNA_st2 gene [Nucleus] => TLS_DNA_st1 gene [Nucleus] (several steps; reactionType:is.a)
16. BER_B-glyc_DNA_st2 gene [Nucleus] => TLS_DNA_st1 gene [Nucleus] (several steps; catalysed by S phase [Nucleus]; reactionType:is.a)
17. RAD18 [Nucleus] + RAD6 [Nucleus] => RAD18:RAD6 [Nucleus] (association)
18. PCNA [Nucleus] => PCNA {ubiquitinated at K164} [Nucleus] (catalysed by RAD18:RAD6 [Nucleus]; Ubiquitination of PCNA by RAD6-RAD18 increases affinity of PCNA to POLH and makes switch from PCNA-POLD to PCNA-POLH and stops translation and initiates TLS pathway; PMID 18157158, 15280666, 18498753)
19. PCNA {ubiquitinated at K164} [Nucleus] + POLZ [Nucleus] => PCNA/POLZ (POLZ:PCNA {ubiquitinated at K164}) [Nucleus] (association)
20. PCNA {ubiquitinated at K164} [Nucleus] => PCNA {ubiquitinated at K164, ubiquitinated} [Nucleus] (catalysed by MMS2*/RAD5/UBC13 (UBE2N:UBC12:RAD5) [Nucleus])
21. PCNA {ubiquitinated at K164} [Nucleus] => PCNA [Nucleus] (catalysed by UAF1:USP1 {phosphorylated} [Nucleus]; De-ubiquitination of PCNA serves a negative loop for inactivation of TLS; PMID 16531995)
22. PCNA [Nucleus] => PCNA [Nucleus] (catalysed by MMS2*/RAD5/UBC13 (UBE2N:UBC12:RAD5) [Nucleus]; SUMOlated PCNA recognizes stalled replication fork and blocks homologous recombination, re-orients toward TLS; PMID 19217833, 18157158, 19851286)
23. UBC12 [Nucleus] + UBE2N [Nucleus] + RAD5 [Nucleus] => MMS2*/RAD5/UBC13 (UBE2N:UBC12:RAD5) [Nucleus] (association; PMID 19851286)

Genes: BLM, HES1, RAD18, UBE2A, UBE2B, PCNA, REV1, REV3L, POLK, POLH, POLI, UBE2N, UBE2V2, WDR48, FANCL, FAAP100, FANCB, FANCE, FANCF, FANCC, FANCA, FANCM, FAAP24, SHPRH, FAAP20, FANCG, USP1

Small molecules and drugs: Alkylating agents*, Interstrand crosslinking agents*

Outcomes and processes: G1 phase, G2 phase, Replication error, S phase